Pml: innate immunity interactions
Curated in InnateDB. Organism: Mus musculus.

- Complex of 291 interactors (physical association; G3bp1 rna, Mug1 rna, Sepsecs rna, Kif24 rna, Rtn3 rna, Tmem210 rna, Bpifb5 rna, Bcas1 rna, Mamld1 rna, 4933411K16Rik rna, Mfge8 rna, Tead3 rna, Cope rna, P4htm rna, Dnttip1 rna, Rab11fip2 rna, Dnajc10 rna, Src rna, Fbxo28 rna, Fstl4 rna, Mrpl15 rna, Zc3h10 rna, Mob3b rna, Mt4 rna, Bdkrb1 rna, Hmox1 rna, 6030452D12Rik rna, Ubr3 rna, Ikbke rna, Ctnna1 rna, Dcaf7 rna, Kndc1 rna, Camk1g rna, Dcaf5 rna, Hira rna, Ranbp2 rna, Kpnb1 rna, Mink1 rna, BC025446 rna, 1700019G17Rik rna, Ddx17 rna, Taar9 rna, Pgf rna, Mapk8ip2 rna, Rps2 rna, Slc25a4 rna, Chid1 rna, Slc25a1 rna, Pycrl rna, Tmprss3 rna, Gm6460 rna, Draxin rna, Tnxb rna, Fus rna, Rangap1 rna, Stk17b rna, Gtpbp6 rna, Fgfr4 rna, Miox rna, 2310061C15Rik rna, Tnrc6c rna, Nlrc5 rna, Epn1 rna, Dlst rna, Neu1 rna, Asb13 rna, Rere rna, Luc7l2 rna, Srsf1 rna, Ccnc rna, Ebf4 rna, Chd4 rna, Mknk2 rna, Hadh rna, Scarf2 rna, 2310036O22Rik rna, Acsf2 rna, Cxcr4 rna, Ddi2 rna, Mtch2 rna, Zfp692 rna, Ifngr2 rna, March6 rna, Rundc3a rna, Snhg3 rna, Kpna2 rna, Sox15 rna, BC005537 rna, Hdac10 rna, Pcsk7 rna, Npm3 rna, Pfkl rna, Gabarap rna, Serpina10 rna, Ddx51 rna, Sdk2 rna, Csnk1g2 rna, Pi4ka rna, Rnf115 rna, Sumo3 rna, Gnpat rna, Masp2 rna, Tbrg4 rna, Vamp2 rna, Sdf2l1 rna, Alg9 rna, Cth rna, Parvg rna, Tssk5 rna, Sh3rf1 rna, Zranb2 rna, Sec24c rna, Recql5 rna, Psmd6 rna, Parl rna, Rsl24d1 rna, Rnf5 rna, Mdn1 rna, Rab4b rna, Rexo1 rna, Thumpd3 rna, Atp13a2 rna, Pou2af1 rna, Timm23 rna, Chd3 rna, Tmbim6 rna, Ifrd2 rna, Srsf5 rna, Gnas rna, Smg5 rna, Hnrnpab rna, Mal rna, Pex19 rna, Srpr rna, Rnf4 rna, Olfr1163 rna, Traf2 rna, Bap1 rna, Aspa rna, Shisa5 rna, Acaca rna, Ddx50 rna, Olfr684 rna, Rbx1 rna, Coq6 rna, Dtnb rna, Eif4g1 rna, Morc2a rna, Opn5 rna, Anapc2 rna, Lrrc33 rna, Rabggtb rna, Pdia6 rna, Tcf3 rna, Glt8d1 rna, Wdr61 rna, Inhbb rna, Adnp2 rna, Ilf3 rna, Ubp1 rna, Ranbp3 rna, R3hdm1 rna, Mcm7 rna, Xrn2 rna, Hiat1 rna, Mcm4 rna, Pa2g4 rna, P2rx4 rna, Dand5 rna, Slc29a1 rna, Elovl1 rna, Ccna2 rna, Rbm38 rna, Dtymk rna, Appbp2 rna, ORF61 rna, Mef2d rna, Mkrn1 rna, Tkt rna, Ddx49 rna, Dgkz rna, Amy1 rna, Nat10 rna, Ankzf1 rna, Cabin1 rna, Ptp4a2 rna, Lactb2 rna, Pml rna, Imp3 rna, Polr2d rna, Bst2 rna, Emd rna, 2010204K13Rik rna, D4Wsu53e rna, Lrrc71 rna, Rcl1 rna, Arhgap23 rna, Ahcy rna, Bhlhe40 rna, Cyb5r1 rna, Bag3 rna, Ivns1abp rna, Lphn1 rna, Ak2 rna, Spcs3 rna, Tug1 rna, Nedd8 rna, B4galt1 rna, Pitpnm2 rna, 2410001C21Rik rna, Actc1 rna, Rasal1 rna, Rnf123 rna, TDPOZ1 rna, 1300001I01Rik rna, Xrcc6bp1 rna, Rer1 rna, Cyb5b rna, Pcnp rna, Stmn1 rna, Nup62 rna, Gna11 rna, Ncapd2 rna, Dpp7 rna, Vipas39 rna, Arfgap1 rna, Cd72 rna, Mll2 rna, Klhdc2 rna, Mll3 rna, Rmnd1 rna, 2810008D09Rik rna, Wdr77 rna, Slc35c2 rna, Tlk2 rna, Pdcd6 rna, Irf3 rna, Rgl2 rna, Rrnad1 rna, Clk1 rna, BC005624 rna, Zcchc17 rna, Fermt3 rna, Dync1li1 rna, Ing4 rna, Ace rna, Mettl22 rna, Tef rna, Dnaja3 rna, Pafah1b3 rna, Pdcd11 rna, Atp2a1 rna, Sall1 rna, Ctsa rna, Atg4d rna, Rbm6 rna, Slc25a12 rna, Psmb7 rna, Dctn2 rna, Ino80 rna, Chtop rna, Fbxl3 rna, Bmi1 rna, Csnk1d rna, Arl1 rna, Clcn4-2 rna, Tuba3a rna, Oxct1 rna, Trim25 rna, Tbc1d23 rna, Pnp rna, Mbtd1 rna, Trim11 rna, Akt3 rna, Kif1c rna, Prpsap1 rna, Smap2 rna, Larp1 rna, Olfr456 rna, Supt4h1 rna, Spata2 rna, Uhrf1bp1l rna, Sae1 rna). rna immunoprecipitation, B cell, spleen, PMID 23553835
- Gm10284 physically interacts with Pml (physical interaction). coimmunoprecipitation, fibroblast, PMID 9794812
- Pml interacts with Mtor (physical association). coimmunoprecipitation, embryonic fibroblast cell line, PMID 16915281; affinity chromatography technology, PMID 16915281
- Zbtb16 interacts with Pml (physical association). anti bait coimmunoprecipitation, macrophage, bone marrow, PMID 19523849; affinity chromatography technology, PMID 19523849